Automatic matches of the figure's words to Homo sapiens gene names (unchecked): TNFSF14, FGD1, OPTC, SUCO, SMCP, MOCOS, ZC4H2, AIR, AIRN, BPIFA4P

Caption: Schematic overview of strategies used to balance cell growth and product synthesis. A) Pathway engineering for coupling or uncoupling growth and product formation. The red cross indicates the knock out of the biosynthetic genes. B) Dynamic regulation using environmental circuits (light, temperature and pH), intracellular circuits, and extracellular circuits (quorum‐sensing). C) Orthogonal design to insulate cell growth and product synthesis by catabolic division of mixed carbon sources and genetic codon expansion. D) Microbial co‐culturing consortium to regulate growth and production by provide nutrients or eliminate toxic compound. E) Fermentation process control to balance biomass formation and production by regulation of dissolved oxygen (DO), temperature, etc. F) Metabolic modeling to harmonize cell growth and product synthesis using different platforms or Python. Created by Biorender and Adobe Illustrator 2024
Paper: Balancing Cell Growth and Product Synthesis for Efficient Microbial Cell Factories. Linxia Liu, et al. Adv Sci (Weinh). 2025 Oct;12(40). PMC12561436, F1
Pathway figure: Strategies used to balance cell growth and product synthesis
